L-lysine biosynthesis via DAP pathway in Anaeromyxobacter sp. (strain Fw109-5)

Class: Amino-acid biosynthesis

Sub-pathway: (S)-tetrahydrodipicolinate from L-aspartate
Step 3 of 4: 4-hydroxy-tetrahydrodipicolinate synthase, gene dapA (Anae109_0354), UniProt A7H773, EC 4.3.3.7
  L-aspartate 4-semialdehyde + pyruvate = (2S,4S)-4-hydroxy-2,3,4,5-tetrahydrodipicolinate + H2O + H(+) [RHEA:34171]
  Location: Cytoplasm
  Function: Catalyzes the condensation of (S)-aspartate-beta-semialdehyde [(S)-ASA] and pyruvate to 4-hydroxy-tetrahydrodipicolinate (HTPA).
  Evidence for the pathway: by sequence model
Step 4 of 4: 4-hydroxy-tetrahydrodipicolinate reductase, gene dapB (Anae109_0355), UniProt A7H774, EC 1.17.1.8
  (S)-2,3,4,5-tetrahydrodipicolinate + NAD(+) + H2O = (2S,4S)-4-hydroxy-2,3,4,5-tetrahydrodipicolinate + NADH + H(+) [RHEA:35323]
  (S)-2,3,4,5-tetrahydrodipicolinate + NADP(+) + H2O = (2S,4S)-4-hydroxy-2,3,4,5-tetrahydrodipicolinate + NADPH + H(+) [RHEA:35331]
  Location: Cytoplasm
  Evidence for the pathway: by sequence model
